o-succinylbenzoate---CoA ligase
EC 6.2.1.26
Class: Ligases > Forming carbon-sulfur bonds > Acid-thiol ligases
Systematic name: 2-succinylbenzoate:CoA ligase (AMP-forming)
Also called: o-succinylbenzoyl-coenzyme A synthetase; o-succinylbenzoate:CoA ligase (AMP-forming)

Reaction:
ATP + 2-succinylbenzoate + CoA = AMP + diphosphate + 4-(2-carboxyphenyl)-4-oxobutanoyl-CoA

Reactions in KEGG:
ATP + 2-Succinylbenzoate + CoA <=> AMP + Diphosphate + 2-Succinylbenzoyl-CoA (R04030)

Substrates:
ATP; 2-succinylbenzoate; CoA

Products:
AMP; diphosphate; 4-(2-carboxyphenyl)-4-oxobutanoyl-CoA

Pathways:
Ubiquinone and other terpenoid-quinone biosynthesis (map00130)
Metabolic pathways (map01100)
Biosynthesis of secondary metabolites (map01110)

Orthologs:
o-succinylbenzoate---CoA ligase (menE, K01911): E. coli menE
o-succinylbenzoate---CoA ligase (AAE14, K14760): Arabidopsis AAE14

History:
EC 6.2.1.26 created 1992

References:
Heide L et al. Enzymatic synthesis, characterization, and metabolism of the coenzyme A ester of o-succinylbenzoic acid, an intermediate in menaquinone (vitamin K2) biosynthesis. J Biol Chem 257:7396-400 (1982) PMID:7045104
Kolkmann R and Leistner E. 4-(2'-Carboxyphenyl)-4-oxobutyryl coenzyme A ester, an intermediate in vitamin K2 (menaquinone) biosynthesis. Z Naturforsch [C] 42:1207-14 (1987) PMID:2966501
Meganathan R and Bentley R. Menaquinone (vitamin K2) biosynthesis: conversion of o-succinylbenzoic acid to 1,4-dihydroxy-2-naphthoic acid by Mycobacterium phlei enzymes. J Bacteriol 140:92-8 (1979) PMID:500558
